Reactive oxygen species-mediated autophagy regulation
The interplay between autophagy and ROS in tumorigenesis. Sameera Kongara, et al. Front Oncol. 2012;2:171. PMC3502876, F1

Reactive oxygen species-mediated autophagy regulation. The ULK1/2–FIP200–mAtg13 and Beclin1–Vps34–p150 protein complexes together with the two ubiquitin-like proteins Atg12 and LC3 (or Atg8) and their conjugating proteins, including Atg7 (E1-like enzyme), Atg10 (E2-like enzyme), and Atg3 (E2-like enzyme), are the primary regulators of autophagosome formation and, thus, autophagy induction. Atg4 cleaves Pro-LC3 at its C-terminal-end, Atg7 and Atg3 add phosphatidyl ethanolamine (PE), and LC3-PE is then incorporated into the autophagosome membrane; Atg4 can also cleave LC3-PE to release free LC3 and negatively impact autophagy. The PI3K–Akt–mTORC1 pathway suppresses autophagy by inhibiting the ULK1/2–FIP200–mAtg13 complex. PI3K is activated in response to hormones and growth factors and suppresses TSC1/2 activity, thus resulting in Akt and mTORC1 activation; the phosphatase PTEN antagonizes PI3K, while the peroxiredoxins Prdx1 and 2 maintain PTEN function by preventing its oxidation. mTORC1 is also negatively regulated by HIF-1α via BNIP3 induction and by ATM via LKB1 and AMPK. The Beclin1–Vps34–p150 complex is positively regulated by Bif-1, UVRAG, AMBRA, and HMGB1, and negatively regulated by Bcl-2 and RUBICON. ROS stimulate autophagy by activating HIF-1α, AMPK, ATM, HMGB1, JNK1, ERK1/2 and inhibiting the PE-cleaving activity of Atg4, without affecting its ability to process the C-terminal end of LC3. ROS inhibit PTEN and are hypothesized to negatively affect TSC1/2 activity, potentially inhibiting autophagy. Upon its induction, autophagy results in ROS suppression.

Possible Homo sapiens genes, matched automatically to the figure's text: PRDX1, PTEN, PRDX2, ATM, TSC1, RHEB, BNIP3, MTOR, ULK1, ULK2, DEPTOR, MLST8, UVRAG, HMGB1, ATG5, ATG12
